Pathway figure: PI3K-AKT signaling in macrophage polarization
Paper: Roles of efferocytosis in wound repair: Process, cells, and signals. Yilin Sun, et al. Genes Dis. 2026 May;13(3). PMC12860986, F5
Automatic matches of the figure's words to Homo sapiens gene names (unchecked): LRP6, LRP5, CTNNB1, TAM, TSC1, TSC2, TBC1D7, RHEB

Caption: Role of PI3K-AKT signaling in macrophage polarization. PI3K-AKT can connect “eat-me” stage signals, such as CD300b and MerTK, with wound repair. PI3K-AKT can activate the TAM receptor via the p85 regulatory subunit through the suppression of GSK-3β. The reduction in GSK-3β is related to the Wnt/β-catenin pathway, which is beneficial for regeneration
